Relations of Homo sapiens TRAF7 in Comparative Toxicogenomics Database, through Pathway Commons

TRAF7 is affected by all-trans-retinoic acid [PMID 33167477]; benzo[a]pyrene [PMID 27901495]; bisphenol A [PMID 25181051, 29275510, 32145629, 34947998]; cadmium atom [PMID 35301059]; caffeine [PMID 35688186]; cisplatin [PMID 27392435]; cobalt dichloride [PMID 19320972]; copper(II) oxide [PMID 22077320]; cyclosporin A [PMID 27989131]; diazinon [PMID 22964155]; dicrotophos [PMID 28302478]; ozone [PMID 35430440]; valproic acid [PMID 29154799].